A KEGG ortholog group

Pathways
* ABC transporters (map02010)

Functional classification
* KEGG Orthology (KO) > Brite Hierarchies > Protein families: signaling and cellular processes > Transporters
* Transporters > ABC transporters, prokaryotic type > Phosphate and amino acid transporters > Putative S-methylcysteine transporter

Name of this ortholog: putative S-methylcysteine transport system ATP-binding protein
KEGG ortholog K16963
Symbol: yxeO

Genes in model organisms
* Bacillus subtilis subsp. subtilis 168: yxeO

Cross-references
* COG: COG1126
* GO: 0015424
* TC: 3.A.1.3

References
* Burguiere P et al. Three different systems participate in L-cystine uptake in Bacillus subtilis. J Bacteriol 186:4875-84 (2004) doi:10.1128/JB.186.15.4875-4884.2004
